Reaction: Uracil (MNXM1368457) [side 1] = Uracil (MNXM1368457) [side 2]
Mass and charge balanced. Transport between compartments.
Compounds:
- Uracil (MNXM1368457; seedM:cpd00092), C4H4N2O2, charge 0, SMILES O=C1CC=NC(=O)N1

The same reaction in each source database:
- ModelSEED: Uracil [inside] = Uracil [outside]
- ModelSEED: Uracil [outside] = Uracil [inside]

Names: uracil transport via diffusion (extracellular to periplasm); EX_ura_e; URAtex; uracil secretion; uracil transport via diffusion; URAt7b

Source identifiers: ModelSEED rxn09366, ModelSEED rxn10993
MetaNetX MNXR195602
